# 3-hydroxydecanoyl-[acyl-carrier-protein] dehydratase (fabA, b0954, UniProt P0A6Q3); also called Beta-hydroxydecanoyl thioester dehydrase

Organism: Escherichia coli K-12 MG1655
EC: 4.2.1.59, 5.3.3.14
Location: Cytoplasm
General function: Involved in catalytic activity
Specific function: Necessary for the introduction of cis unsaturation into fatty acids. Catalyzed the dehydration of (3R)-3-hydroxydecanoyl- ACP to E-(2)-decenoyl-ACP and then its isomerization to Z-(3)- decenoyl-ACP

## Reactions
(3R)-3-Hydroxydecanoyl-[acyl-carrier protein] <=> trans-Dec-2-enoyl-[acp] + Water
(3R)-3-Hydroxyacyl-[acyl-carrier protein] <=> trans-2,3-Dehydroacyl-[acyl-carrier protein] + Water
(3R)-3-hydroxyacyl-[acyl-carrier protein] => Water + trans-2-enoyl-[acyl-carrier protein]
a trans-Δ2-decenoyl-[acp] => cis-Δ3-decenoyl-ACP
(R)-3-hydroxy-cis-dodec-5-enoyl-[acyl-carrier protein] => Water + trans-3-cis-5-dodecenoyl-[acyl-carrier protein]
(R)-3-hydroxy-cis-palm-9-eoyl-[acyl-carrier protein] => Water + trans-3-cis-9-palmitoleoyl-[acyl-carrier protein]
(R)-3-Hydroxydodecanoyl-[acyl-carrier protein] => Water + trans-Dodec-2-enoyl-[acyl-carrier protein]
(3R)-3-Hydroxyacyl-[acyl-carrier protein] => But-2-enoyl-[acyl-carrier protein] + Water
(R)-3-hydroxy-cis-myristol-7-eoyl-[acyl-carrier protein] => Water + trans-3-cis-7-myristoleoyl-[acyl-carrier protein]
(R)-3-hydroxy-cis-vacc-11-enoyl-[acyl-carrier protein] => Water + trans-3-cis-11-vacceoyl-[acyl-carrier protein]
(R)-3-Hydroxydecanoyl-[acyl-carrier protein] => Water + trans-Dec-2-enoyl-[acyl-carrier protein]
(R)-3-Hydroxyhexanoyl-[acyl-carrier protein] => Water + trans-Hex-2-enoyl-[acyl-carrier protein]
(R)-3-Hydroxyoctadecanoyl-[acyl-carrier protein] => Water + trans-octadec-2-enoyl-[acyl-carrier protein]
(R)-3-Hydroxyoctanoyl-[acyl-carrier protein] => Water + trans-Oct-2-enoyl-[acyl-carrier protein]
(R)-3-Hydroxytetradecanoyl-[acyl-carrier protein] => Water + trans-Tetradec-2-enoyl-[acyl-carrier protein]
R-3-hydroxypalmitoyl-[acyl-carrier protein] => Water + trans-Hexadec-2-enoyl-[acyl-carrier protein]
trans-Dec-2-enoyl-[acyl-carrier protein] <=> cis-dec-3-enoyl-[acyl-carrier protein] (n-C10:1)
(3R)-3-hydroxydecanoyl-[acyl-carrier-protein] => trans-dec-2-enoyl-[acyl-carrier-protein] + Water
(3R)-3-hydroxydecanoyl-[acyl-carrier-protein] => cis-dec-3-enoyl-[acyl-carrier-protein] + Water

## Metabolites
Water

## Gene Ontology
Component: cell part; cytoplasm; intracellular part
Function: 3-hydroxyacyl-[acyl-carrier-protein] dehydratase activity; 3-hydroxydecanoyl-[acyl-carrier-protein] dehydratase activity; carbon-oxygen lyase activity; catalytic activity; hydro-lyase activity; lyase activity
Process: biosynthetic process; carboxylic acid metabolic process; cellular metabolic process; fatty acid biosynthetic process; fatty acid metabolic process; metabolic process; monocarboxylic acid metabolic process; organic acid metabolic process; oxoacid metabolic process

## References
PMID 9278503, PMID 2832401, PMID 16738553, PMID 1505031, PMID 8805534, PMID 8905232, PMID 8808925